Organism: Homo sapiens
Source: OmniPath curated transcription factor targets

Targets, with the resources that list them (2):
- CD4 (CD4 molecule): TRRUST; PMID 8995707
- IRS2 (insulin receptor substrate 2): TRRUST; PMID 20685959

Transcription factor: EIF2AK2 (eukaryotic translation initiation factor 2 alpha kinase 2)
